One subsystem of OptFlux repository model iCA1273, a genome-scale metabolic model of an organism that the file does not name: 255 reactions and 6 genes (part 1 of 2).

1. R Propane 1 2 diol transport via diffusion extracellular to periplasm
   R Propane 1 2 diol [extra_organism] ⇌ R Propane 1 2 diol [periplasm]
   Genes: ECW_m0355 or ECW_m1039 or ECW_m1509 or ECW_m2416

2. S Propane 1 2 diol transport via diffusion extracellular to periplasm
   S Propane 1 2 diol [extra_organism] ⇌ S Propane 1 2 diol [periplasm]
   Genes: ECW_m0355 or ECW_m1039 or ECW_m1509 or ECW_m2416

3. 23cAMP transport via diffusion extracellular to periplasm
   2' 3' Cyclic AMP [extra_organism] ⇌ 2' 3' Cyclic AMP [periplasm]
   Genes: ECW_m0355 or ECW_m1039 or ECW_m1509 or ECW_m2416

4. 23cCMP transport via diffusion extracellular to periplasm
   2' 3' Cyclic CMP [extra_organism] ⇌ 2' 3' Cyclic CMP [periplasm]
   Genes: ECW_m0355 or ECW_m1039 or ECW_m1509 or ECW_m2416

5. 23cGMP transport via diffusion extracellular to periplasm
   2' 3' Cyclic GMP [extra_organism] ⇌ 2' 3' Cyclic GMP [periplasm]
   Genes: ECW_m0355 or ECW_m1039 or ECW_m1509 or ECW_m2416

6. 23cUMP transport via diffusion extracellular to periplasm
   2' 3' Cyclic UMP [extra_organism] ⇌ 2' 3' Cyclic UMP [periplasm]
   Genes: ECW_m0355 or ECW_m1039 or ECW_m1509 or ECW_m2416

7. 2 3 diaminopropionate transport via diffusion
   2 3 diaminopropionate [extra_organism] ⇌ 2 3 diaminopropionate [periplasm]
   Genes: ECW_m0355 or ECW_m1039 or ECW_m1509 or ECW_m2416

8. meso 2 6 Diaminoheptanedioate transport via diffusion extracellular to periplasm
   meso 2 6 Diaminoheptanedioate [extra_organism] ⇌ meso 2 6 Diaminoheptanedioate [periplasm]
   Genes: ECW_m0355 or ECW_m1039 or ECW_m1509 or ECW_m2416

9. dihydroxyphenylacetaldehyde transport via diffusion extracellular to periplasm
   3 4 Dihydroxyphenylacetaldehyde [extra_organism] ⇌ 3 4 Dihydroxyphenylacetaldehyde [periplasm]
   Genes: ECW_m0355 or ECW_m1039 or ECW_m1509 or ECW_m2416

10. 3AMP transport via diffusion extracellular to periplasm
   3' AMP [extra_organism] ⇌ 3' AMP [periplasm]
   Genes: ECW_m0355 or ECW_m1039 or ECW_m1509 or ECW_m2416

11. 3CMP transport via diffusion extracellular to periplasm
   3' cmp [extra_organism] ⇌ 3' cmp [periplasm]
   Genes: ECW_m0355 or ECW_m1039 or ECW_m1509 or ECW_m2416

12. 3GMP transport via diffusion extracellular to periplasm
   3' GMP [extra_organism] ⇌ 3' GMP [periplasm]
   Genes: ECW_m0355 or ECW_m1509 or ECW_m2416 or ECW_m1039

13. LalaDgluMdap tripeptide transport via diffusion extracellular to periplasm
   L alanine D glutamate meso 2 6 diaminoheptanedioate [extra_organism] ⇌ L alanine D glutamate meso 2 6 diaminoheptanedioate [periplasm]
   Genes: ECW_m0355 or ECW_m1039 or ECW_m1509 or ECW_m2416

14. 3UMP transport via diffusion extracellular to periplasm
   3' UMP [extra_organism] ⇌ 3' UMP [periplasm]
   Genes: ECW_m0355 or ECW_m1039 or ECW_m1509 or ECW_m2416

15. 4 hydroxyphenylacetaldehyde transport via diffusion extracellular to periplasm
   4 Hydroxyphenylacetaldehyde [extra_organism] ⇌ 4 Hydroxyphenylacetaldehyde [periplasm]
   Genes: ECW_m0355 or ECW_m1039 or ECW_m1509 or ECW_m2416

16. LalaDgluMdapDala pentapeptide transport via diffusion extracellular to periplasm
   L alanine D glutamate meso 2 6 diaminoheptanedioate D alanine [extra_organism] ⇌ L alanine D glutamate meso 2 6 diaminoheptanedioate D alanine [periplasm]
   Genes: ECW_m0355 or ECW_m1039 or ECW_m1509 or ECW_m2416

17. 5 Dehydro D gluconate transport via diffusion extracellular to periplasm
   5 Dehydro D gluconate [extra_organism] ⇌ 5 Dehydro D gluconate [periplasm]
   Genes: ECW_m0355 or ECW_m1509 or ECW_m1039 or ECW_m2416

18. 4 aminobutyrate transport via diffusion extracellular to periplasm
   4 Aminobutanoate [extra_organism] ⇌ 4 Aminobutanoate [periplasm]
   Genes: ECW_m0355 or ECW_m1039 or ECW_m1509 or ECW_m2416

19. acetoacetate transport via diffusion extracellular to periplasm
   Acetoacetate [extra_organism] ⇌ Acetoacetate [periplasm]
   Genes: ECW_m0355 or ECW_m1039 or ECW_m1509 or ECW_m2416

20. acetaldehyde transport via diffusion extracellular to periplasm
   Acetaldehyde [extra_organism] ⇌ Acetaldehyde [periplasm]
   Genes: ECW_m0355 or ECW_m1039 or ECW_m1509 or ECW_m2416

21. N acetyl D galactosamine 1 phosphate transport via diffusion extracellular to periplasm
   N Acetyl D galactosamine 1 phosphate [extra_organism] ⇌ N Acetyl D galactosamine 1 phosphate [periplasm]
   Genes: ECW_m0355 or ECW_m1039 or ECW_m1509 or ECW_m2416

22. N acetyl D galactosamine transport via diffusion extracellular to periplasm
   N Acetyl D galactosamine [extra_organism] ⇌ N Acetyl D galactosamine [periplasm]
   Genes: ECW_m0355 or ECW_m1039 or ECW_m1509 or ECW_m2416

23. N acetyl D glucosamine 1 phosphate transport via diffusion extracellular to periplasm
   N Acetyl D glucosamine 1 phosphate [extra_organism] ⇌ N Acetyl D glucosamine 1 phosphate [periplasm]
   Genes: ECW_m0355 or ECW_m1039 or ECW_m1509 or ECW_m2416

24. N Acetyl D glucosamine transport via diffusion extracellular to periplasm
   N Acetyl D glucosamine [extra_organism] ⇌ N Acetyl D glucosamine [periplasm]
   Genes: ECW_m0355 or ECW_m1039 or ECW_m1509 or ECW_m2416

25. N acetyl D mannosamine transport via diffusion extracellular to periplasm
   N Acetyl D mannosamine [extra_organism] ⇌ N Acetyl D mannosamine [periplasm]
   Genes: ECW_m2416 or ECW_m0355 or ECW_m1039 or ECW_m1509

26. N acetylmuramate transport via diffusion extracellular to periplasm
   N Acetylmuramate [extra_organism] → N Acetylmuramate [periplasm]
   Genes: ECW_m0355 or ECW_m1039 or ECW_m1509 or ECW_m2416

27. O Acetyl L serine transport via diffusion extracellular to periplasm
   O Acetyl L serine [extra_organism] ⇌ O Acetyl L serine [periplasm]
   Genes: ECW_m0355 or ECW_m1039 or ECW_m1509 or ECW_m2416

28. Acetate transport via diffusion extracellular to periplasm
   Acetate [extra_organism] ⇌ Acetate [periplasm]
   Genes: ECW_m0355 or ECW_m1039 or ECW_m1509 or ECW_m2416

29. adenine transport via diffusion extracellular to periplasm
   Adenine [extra_organism] ⇌ Adenine [periplasm]
   Genes: ECW_m0355 or ECW_m1039 or ECW_m1509 or ECW_m2416

30. agmatine transport via diffusion extracellular to periplasm
   Agmatine [extra_organism] ⇌ Agmatine [periplasm]
   Genes: ECW_m0355 or ECW_m1039 or ECW_m1509 or ECW_m2416

31. alpha ketoglutarate transport via diffusion extracellular to periplasm
   2 Oxoglutarate [extra_organism] ⇌ 2 Oxoglutarate [periplasm]
   Genes: ECW_m0355 or ECW_m1039 or ECW_m1509 or ECW_m2416

32. D alanyl D alanine DalaDala transport via diffusion extracellular to periplasm
   D Alanyl D alanine [extra_organism] ⇌ D Alanyl D alanine [periplasm]
   Genes: ECW_m0355 or ECW_m1039 or ECW_m1509 or ECW_m2416

33. L alanine transport via diffusion extracellular to periplasm
   L Alanine [extra_organism] ⇌ L Alanine [periplasm]
   Genes: ECW_m0355 or ECW_m1039 or ECW_m1509 or ECW_m2416

34. allantoin transport via diffusion extracellular to periplasm
   Allantoin [extra_organism] ⇌ Allantoin [periplasm]
   Genes: ECW_m0355 or ECW_m1039 or ECW_m1509 or ECW_m2416

35. Allose transport via diffusion extracellular to periplasm
   D Allose [extra_organism] ⇌ D Allose [periplasm]
   Genes: ECW_m0355 or ECW_m1039 or ECW_m1509 or ECW_m2416

36. AMP transport via diffusion extracellular to periplasm
   AMP [extra_organism] ⇌ AMP [periplasm]
   Genes: ECW_m1039 or ECW_m1509 or ECW_m2416 or ECW_m0355

37. GlcNAc anhMurNAc transport via diffusion extracellular to periplasm
   N Acetyl D glucosamine anhydrous N Acetylmuramic acid [extra_organism] ⇌ N Acetyl D glucosamine anhydrous N Acetylmuramic acid [periplasm]
   Genes: ECW_m0355 or ECW_m1039 or ECW_m1509 or ECW_m2416

38. L arabinose transport via diffusion extracellular to periplasm
   L Arabinose [extra_organism] ⇌ L Arabinose [periplasm]
   Genes: ECW_m0355 or ECW_m1039 or ECW_m1509 or ECW_m2416

39. L arginine transport via diffusion extracellular to periplasm
   L Arginine [extra_organism] ⇌ L Arginine [periplasm]
   Genes: ECW_m0355 or ECW_m1039 or ECW_m1509 or ECW_m2416

40. L ascorbate transport via diffusion extracellular to periplasm
   L Ascorbate [extra_organism] ⇌ L Ascorbate [periplasm]
   Genes: ECW_m0355 or ECW_m1039 or ECW_m1509 or ECW_m2416

41. L asparagine transport via diffusion extracellular to periplasm
   L Asparagine [extra_organism] ⇌ L Asparagine [periplasm]
   Genes: ECW_m0355 or ECW_m1039 or ECW_m1509 or ECW_m2416

42. arsenite transport via diffusion extracellular to periplasm
   arsenite [extra_organism] ⇌ arsenite [periplasm]
   Genes: ECW_m0355 or ECW_m1039 or ECW_m1509 or ECW_m2416

43. L aspartate transport via diffusion extracellular to periplasm
   L Aspartate [extra_organism] ⇌ L Aspartate [periplasm]
   Genes: ECW_m0355 or ECW_m1039 or ECW_m1509 or ECW_m2416

44. beta alanine transport via diffusion extracellular to periplasm
   beta Alanine [extra_organism] ⇌ beta Alanine [periplasm]
   Genes: ECW_m0355 or ECW_m1039 or ECW_m1509 or ECW_m2416

45. butanesulfonate transport via diffusion extracellular to periplasm
   butanesulfonate [extra_organism] ⇌ butanesulfonate [periplasm]
   Genes: ECW_m0355 or ECW_m1039 or ECW_m1509 or ECW_m2416

46. Butyrate transport via diffusion extracellular to periplasm
   Butyrate n C4 0 [extra_organism] ⇌ Butyrate n C4 0 [periplasm]
   Genes: ECW_m0355 or ECW_m1039 or ECW_m1509 or ECW_m2416

47. calcium Ca2 transport via diffusion extracellular to periplasm, EC 3.6.3.8
   Calcium [extra_organism] ⇌ Calcium [periplasm]
   Genes: ECW_m0355 or ECW_m1039 or ECW_m1509 or ECW_m2416

48. cadmium Cd2 transport via diffusion extracellular to periplasm
   Cadmium [extra_organism] ⇌ Cadmium [periplasm]
   Genes: ECW_m0355 or ECW_m1039 or ECW_m1509 or ECW_m2416

49. L Cysteinylglycine transport via diffusion extracellular to periplasm
   Cys Gly [extra_organism] ⇌ Cys Gly [periplasm]
   Genes: ECW_m0355 or ECW_m1039 or ECW_m1509 or ECW_m2416

50. choline transport via diffusion extracellular to periplasm
   Choline [extra_organism] ⇌ Choline [periplasm]
   Genes: ECW_m0355 or ECW_m1039 or ECW_m1509 or ECW_m2416

51. citrate transport via diffusion extracellular to periplasm
   Citrate [extra_organism] ⇌ Citrate [periplasm]
   Genes: ECW_m0355 or ECW_m1039 or ECW_m1509 or ECW_m2416

52. chloride Cl 1 transport via diffusion extracellular to periplasm
   Chloride [extra_organism] ⇌ Chloride [periplasm]
   Genes: ECW_m0355 or ECW_m1039 or ECW_m1509 or ECW_m2416

53. CMP transport via diffusion extracellular to periplasm
   CMP [extra_organism] ⇌ CMP [periplasm]
   Genes: ECW_m0355 or ECW_m1039 or ECW_m1509 or ECW_m2416

54. CO2 transport via diffusion extracellular to periplasm
   CO2 [extra_organism] ⇌ CO2 [periplasm]
   Genes: ECW_m0355 or ECW_m1039 or ECW_m1509 or ECW_m2416

55. cobalt Co2 transport via diffusion extracellular to periplasm
   Co2+ [extra_organism] ⇌ Co2+ [periplasm]
   Genes: ECW_m0355 or ECW_m1039 or ECW_m1509 or ECW_m2416

56. L carnitine transport via diffusion extracellular to periplasm
   L Carnitine [extra_organism] ⇌ L Carnitine [periplasm]
   Genes: ECW_m0355 or ECW_m1039 or ECW_m1509 or ECW_m2416

57. cytosine transport via diffusion extracellular to periplasm
   Cytosine [extra_organism] ⇌ Cytosine [periplasm]
   Genes: ECW_m0355 or ECW_m1039 or ECW_m1509 or ECW_m2416

58. copper Cu2 transport via diffusion extracellular to periplasm
   Cu2+ [extra_organism] ⇌ Cu2+ [periplasm]
   Genes: ECW_m2416 or ECW_m0355 or ECW_m1039 or ECW_m1509

59. copper Cu1 transport via diffusion extracellular to periplasm
   Cu+ [extra_organism] ⇌ Cu+ [periplasm]
   Genes: ECW_m0355 or ECW_m1039 or ECW_m1509 or ECW_m2416

60. Cyanide transport via diffusion extracellular to periplasm
   Hydrogen cyanide CHN [extra_organism] ⇌ Hydrogen cyanide CHN [periplasm]
   Genes: ECW_m0355 or ECW_m1039 or ECW_m1509 or ECW_m2416

61. Cyanate transport via diffusion extracellular to periplasm
   Cyanate CNO [extra_organism] ⇌ Cyanate CNO [periplasm]
   Genes: ECW_m0355 or ECW_m1039 or ECW_m1509 or ECW_m2416

62. D cysteine transport via diffusion extracellular to periplasm
   D Cysteine [extra_organism] ⇌ D Cysteine [periplasm]
   Genes: ECW_m0355 or ECW_m1039 or ECW_m1509 or ECW_m2416

63. L cysteine transport via diffusion extracellular to periplasm
   L Cysteine [extra_organism] ⇌ L Cysteine [periplasm]
   Genes: ECW_m0355 or ECW_m1039 or ECW_m1509 or ECW_m2416

64. cytidine transport via diffusion extracellular to periplasm
   Cytidine [extra_organism] ⇌ Cytidine [periplasm]
   Genes: ECW_m0355 or ECW_m1039 or ECW_m1509 or ECW_m2416

65. D Alanine transport via diffusion extracellular to periplasm
   D Alanine [extra_organism] ⇌ D Alanine [periplasm]
   Genes: ECW_m0355 or ECW_m1039 or ECW_m1509 or ECW_m2416

66. dAMP transport via diffusion extracellular to periplasm
   dAMP [extra_organism] ⇌ dAMP [periplasm]
   Genes: ECW_m0355 or ECW_m1039 or ECW_m1509 or ECW_m2416

67. 1 5 Diaminopentane transport via diffusion extracellular to periplasm
   1 5 Diaminopentane [extra_organism] ⇌ 1 5 Diaminopentane [periplasm]
   Genes: ECW_m0355 or ECW_m1039 or ECW_m1509 or ECW_m2416

68. Decanoate transport via diffusion extracellular to periplasm
   Decanoate n C10 0 [extra_organism] ⇌ Decanoate n C10 0 [periplasm]
   Genes: ECW_m0355 or ECW_m1039 or ECW_m1509 or ECW_m2416

69. dCMP transport via diffusion extracellular to periplasm
   dCMP [extra_organism] ⇌ dCMP [periplasm]
   Genes: ECW_m0355 or ECW_m1039 or ECW_m1509 or ECW_m2416

70. 2 dehydro 3 deoxy D gluconate transport via diffusion extracellular to periplasm
   2 Dehydro 3 deoxy D gluconate [extra_organism] ⇌ 2 Dehydro 3 deoxy D gluconate [periplasm]
   Genes: ECW_m0355 or ECW_m1039 or ECW_m1509 or ECW_m2416

71. dGMP transport via diffusion extracellular to periplasm
   dGMP [extra_organism] ⇌ dGMP [periplasm]
   Genes: ECW_m0355 or ECW_m1039 or ECW_m1509 or ECW_m2416

72. deoxyguanosine transport via diffusion extracellular to periplasm
   Deoxyguanosine [extra_organism] ⇌ Deoxyguanosine [periplasm]
   Genes: ECW_m0355 or ECW_m1039 or ECW_m1509 or ECW_m2416

73. Dihydroxyacetone transport via diffusion extracellular to periplasm
   Dihydroxyacetone [extra_organism] ⇌ Dihydroxyacetone [periplasm]
   Genes: ECW_m0355 or ECW_m1039 or ECW_m1509 or ECW_m2416

74. dIMP transport via diffusion extracellular to periplasm
   dIMP [extra_organism] ⇌ dIMP [periplasm]
   Genes: ECW_m0355 or ECW_m1039 or ECW_m1509 or ECW_m2416

75. deoxyinosine transport via diffusion extracellular to periplasm
   Deoxyinosine [extra_organism] ⇌ Deoxyinosine [periplasm]
   Genes: ECW_m0355 or ECW_m1039 or ECW_m1509 or ECW_m2416

76. Dimethyl sulfoxide transport via diffusion extracellular to periplasm
   Dimethyl sulfoxide [extra_organism] ⇌ Dimethyl sulfoxide [periplasm]
   Genes: ECW_m0355 or ECW_m1039 or ECW_m1509 or ECW_m2416

77. Dimethyl sulfide transport via diffusion extracellular to periplasm
   Dimethyl sulfide [extra_organism] ⇌ Dimethyl sulfide [periplasm]
   Genes: ECW_m0355 or ECW_m1039 or ECW_m1509 or ECW_m2416

78. dopamine transport via diffusion extracellular to periplasm
   Dopamine [extra_organism] ⇌ Dopamine [periplasm]
   Genes: ECW_m0355 or ECW_m1039 or ECW_m1509 or ECW_m2416

79. dTMP transport via diffusion extracellular to periplasm
   dTMP [extra_organism] ⇌ dTMP [periplasm]
   Genes: ECW_m0355 or ECW_m1039 or ECW_m1509 or ECW_m2416

80. dUMP transport via diffusion extracellular to periplasm
   dUMP [extra_organism] ⇌ dUMP [periplasm]
   Genes: ECW_m0355 or ECW_m1039 or ECW_m1509 or ECW_m2416

81. D lactate transport via diffusion extracellular to periplasm
   D Lactate [extra_organism] ⇌ D Lactate [periplasm]
   Genes: ECW_m0355 or ECW_m1039 or ECW_m1509 or ECW_m2416

82. ethanolamine transport via diffusion extracellular
   Ethanolamine [extra_organism] ⇌ Ethanolamine [periplasm]
   Genes: ECW_m0355 or ECW_m1039 or ECW_m1509 or ECW_m2416

83. ethanesulfonate transport via diffusion extracellular to periplasm
   ethanesulfonate [extra_organism] ⇌ ethanesulfonate [periplasm]
   Genes: ECW_m0355 or ECW_m1039 or ECW_m1509 or ECW_m2416

84. ethanol transport via diffusion extracellular to periplasm
   Ethanol [extra_organism] ⇌ Ethanol [periplasm]
   Genes: ECW_m0355 or ECW_m1039 or ECW_m1509 or ECW_m2416

85. fructose 6 phosphate transport via diffusion extracellular to periplasm
   D Fructose 6 phosphate [extra_organism] ⇌ D Fructose 6 phosphate [periplasm]
   Genes: ECW_m0355 or ECW_m1039 or ECW_m1509 or ECW_m2416

86. formaldehyde transport via diffusion extracellular to periplasm
   Formaldehyde [extra_organism] ⇌ Formaldehyde [periplasm]
   Genes: ECW_m0355 or ECW_m1039 or ECW_m1509 or ECW_m2416

87. iron II transport via diffusion extracellular to periplasm
   Fe2+ [extra_organism] ⇌ Fe2+ [periplasm]
   Genes: ECW_m0355 or ECW_m1039 or ECW_m1509 or ECW_m2416

88. iron III transport via diffusion extracellular to periplasm
   Fe3+ [extra_organism] ⇌ Fe3+ [periplasm]
   Genes: ECW_m0355 or ECW_m1039 or ECW_m1509 or ECW_m2416

89. formate transport via diffusion extracellular to periplasm
   Formate [extra_organism] ⇌ Formate [periplasm]
   Genes: ECW_m0355 or ECW_m1039 or ECW_m1509 or ECW_m2416

90. fructoselysine transporter via diffusion extracellular
   fructoselysine [extra_organism] ⇌ fructoselysine [periplasm]
   Genes: ECW_m0355 or ECW_m1039 or ECW_m1509 or ECW_m2416

91. D fructuronate transport via diffusion extracellular
   D Fructuronate [extra_organism] ⇌ D Fructuronate [periplasm]
   Genes: ECW_m0355 or ECW_m1039 or ECW_m1509 or ECW_m2416

92. D fructose transport via diffusion extracellular to periplasm
   D Fructose [extra_organism] ⇌ D Fructose [periplasm]
   Genes: ECW_m0355 or ECW_m1039 or ECW_m1509 or ECW_m2416

93. L fucose transport via diffusion extracellular to periplasm
   L Fucose [extra_organism] ⇌ L Fucose [periplasm]
   Genes: ECW_m0355 or ECW_m1039 or ECW_m1509 or ECW_m2416

94. Fumarate transport via diffusion extracellular to periplasm
   Fumarate [extra_organism] ⇌ Fumarate [periplasm]
   Genes: ECW_m0355 or ECW_m1039 or ECW_m1509 or ECW_m2416

95. D glucose 1 phosphate transport via diffusion
   D Glucose 1 phosphate [extra_organism] ⇌ D Glucose 1 phosphate [periplasm]
   Genes: ECW_m0355 or ECW_m1039 or ECW_m1509 or ECW_m2416

96. glycero 3 phosphocholine transport via diffusion extracellular to periplasm
   sn Glycero 3 phosphocholine [extra_organism] ⇌ sn Glycero 3 phosphocholine [periplasm]
   Genes: ECW_m0355 or ECW_m1039 or ECW_m1509 or ECW_m2416

97. glycero 3 phosphoethanolamine transport via diffusion extracellular to periplasm
   sn Glycero 3 phosphoethanolamine [extra_organism] ⇌ sn Glycero 3 phosphoethanolamine [periplasm]
   Genes: ECW_m0355 or ECW_m1039 or ECW_m1509 or ECW_m2416

98. glycerophoglycerol transport via diffusion extracellular to periplasm
   Glycerophosphoglycerol [extra_organism] ⇌ Glycerophosphoglycerol [periplasm]
   Genes: ECW_m0355 or ECW_m1039 or ECW_m1509 or ECW_m2416

99. glycero 3 phospho 1 inositol transport via diffusion extracellular to periplasm
   sn Glycero 3 phospho 1 inositol [extra_organism] ⇌ sn Glycero 3 phospho 1 inositol [periplasm]
   Genes: ECW_m0355 or ECW_m1039 or ECW_m1509 or ECW_m2416

100. glycerophosphserine transport via diffusion extracellular to periplasm
   Glycerophosphoserine [extra_organism] ⇌ Glycerophosphoserine [periplasm]
   Genes: ECW_m0355 or ECW_m1039 or ECW_m1509 or ECW_m2416

101. glucose 6 phosphate transport via diffusion extracellular to periplasm
   D Glucose 6 phosphate [extra_organism] ⇌ D Glucose 6 phosphate [periplasm]
   Genes: ECW_m0355 or ECW_m1039 or ECW_m1509 or ECW_m2416

102. D galactose 1 phosphate transport via diffusion extracellular to periplasm
   alpha D Galactose 1 phosphate [extra_organism] ⇌ alpha D Galactose 1 phosphate [periplasm]
   Genes: ECW_m0355 or ECW_m1039 or ECW_m1509 or ECW_m2416

103. beta D galactose transport via diffusion extracellular to periplasm
   beta D Galactose [extra_organism] ⇌ beta D Galactose [periplasm]
   Genes: ECW_m0355 or ECW_m1039 or ECW_m1509 or ECW_m2416

104. L galactonate transport via diffusion extracellular to periplasm
   L Galactonate [extra_organism] ⇌ L Galactonate [periplasm]
   Genes: ECW_m2416 or ECW_m1509 or ECW_m1039 or ECW_m0355

105. D galactonate transport via diffusion extracellular to periplasm
   D Galactonate [extra_organism] ⇌ D Galactonate [periplasm]
   Genes: ECW_m0355 or ECW_m1039 or ECW_m1509 or ECW_m2416

106. D galactarte transport via diffusion extracellular to periplasm
   D Galactarate [extra_organism] ⇌ D Galactarate [periplasm]
   Genes: ECW_m0355 or ECW_m1039 or ECW_m1509 or ECW_m2416

107. Galactitol transport via diffusion extracellular to periplasm
   Galactitol [extra_organism] ⇌ Galactitol [periplasm]
   Genes: ECW_m0355 or ECW_m1039 or ECW_m1509 or ECW_m2416

108. D galacturonate transport via diffusion extracellular to periplasm
   D Galacturonate [extra_organism] ⇌ D Galacturonate [periplasm]
   Genes: ECW_m0355 or ECW_m1039 or ECW_m1509 or ECW_m2416

109. D galactose transport via diffusion extracellular to periplasm
   D Galactose [extra_organism] ⇌ D Galactose [periplasm]
   Genes: ECW_m0355 or ECW_m1039 or ECW_m1509 or ECW_m2416

110. D glucosamine 6 phosphate transport via diffusion extracellular to periplasm
   D Glucosamine 6 phosphate [extra_organism] ⇌ D Glucosamine 6 phosphate [periplasm]
   Genes: ECW_m0355 or ECW_m1039 or ECW_m1509 or ECW_m2416

111. D glucosamine transport via diffusion extracellular to periplasm
   D Glucosamine [extra_organism] ⇌ D Glucosamine [periplasm]
   Genes: ECW_m0355 or ECW_m1039 or ECW_m1509 or ECW_m2416

112. gamma butyrobetaine transport via diffusion extracellular to periplasm
   gamma butyrobetaine [extra_organism] ⇌ gamma butyrobetaine [periplasm]
   Genes: ECW_m0355 or ECW_m1039 or ECW_m1509 or ECW_m2416

113. GDP transport via diffusion extracellular to periplasm
   GDP [extra_organism] ⇌ GDP [periplasm]
   Genes: ECW_m0355 or ECW_m1509 or ECW_m2416 or ECW_m1039

114. D gluconate transport via diffusion extracellular to periplasm
   D Gluconate [extra_organism] ⇌ D Gluconate [periplasm]
   Genes: ECW_m0355 or ECW_m1039 or ECW_m1509 or ECW_m2416

115. D glucarate transport via diffusion extracellular to periplasm
   D Glucarate [extra_organism] ⇌ D Glucarate [periplasm]
   Genes: ECW_m0355 or ECW_m1039 or ECW_m1509 or ECW_m2416

116. D glucuronate 1 phosphate transport via diffusion extracellular to periplasm
   D Glucuronate 1 phosphate [extra_organism] ⇌ D Glucuronate 1 phosphate [periplasm]
   Genes: ECW_m0355 or ECW_m1039 or ECW_m1509 or ECW_m2416

117. D glucuronat transport via diffusion extracellular to periplasm
   D Glucuronate [extra_organism] ⇌ D Glucuronate [periplasm]
   Genes: ECW_m0355 or ECW_m1039 or ECW_m1509 or ECW_m2416

118. glucose transport via diffusion extracellular to periplasm
   D Glucose [extra_organism] ⇌ D Glucose [periplasm]
   Genes: ECW_m0355 or ECW_m1039 or ECW_m1509 or ECW_m2416

119. L glutamine transport via diffusion extracellular to periplasm
   L Glutamine [extra_organism] ⇌ L Glutamine [periplasm]
   Genes: ECW_m1039 or ECW_m1509 or ECW_m2416 or ECW_m0355

120. L glutamate transport via diffusion extracellular to periplasm
   L Glutamate [extra_organism] ⇌ L Glutamate [periplasm]
   Genes: ECW_m0355 or ECW_m1039 or ECW_m1509 or ECW_m2416

121. Glyceraldehyde transport via diffusion extracellular to periplasm
   D Glyceraldehyde [extra_organism] ⇌ D Glyceraldehyde [periplasm]
   Genes: ECW_m0355 or ECW_m1039 or ECW_m1509 or ECW_m2416

122. Glycine betaine transport via diffusion extracellular to periplasm
   Glycine betaine [extra_organism] ⇌ Glycine betaine [periplasm]
   Genes: ECW_m0355 or ECW_m1039 or ECW_m1509 or ECW_m2416

123. Glycerol 2 phosphate transport via diffusion extracellular to periplasm
   Glycerol 2 phosphate [extra_organism] ⇌ Glycerol 2 phosphate [periplasm]
   Genes: ECW_m0355 or ECW_m1039 or ECW_m1509 or ECW_m2416

124. Glycerol 3 phosphate transport via diffusion extracellular to periplasm
   Glycerol 3 phosphate [extra_organism] ⇌ Glycerol 3 phosphate [periplasm]
   Genes: ECW_m0355 or ECW_m1039 or ECW_m1509 or ECW_m2416

125. D glycerate transport via diffusion extracellular to periplasm
   R Glycerate [extra_organism] ⇌ R Glycerate [periplasm]
   Genes: ECW_m0355 or ECW_m1039 or ECW_m1509 or ECW_m2416

Subsystem: Transport Outer Membrane Porin